Ortholog: coatomer subunit epsilon
KEGG ortholog K17268
Symbol: COPE

Functional classification:
KEGG Orthology (KO) > Brite Hierarchies > Protein families: genetic information processing > Membrane trafficking
KEGG Orthology (KO) > Brite Hierarchies > Protein families: signaling and cellular processes > Exosome
Membrane trafficking > Endoplasmic reticulum (ER) - Golgi transport > Retrieval pathways > Coat protein complex I (COP-I)
Exosome > Exosomal proteins > Exosomal proteins of haemopoietic cells  (B-cell, T-cell, DC-cell, reticulocyte, and mast cell)

Genes in model organisms:
Homo sapiens (human): COPE
Mus musculus (house mouse): Cope
Drosophila melanogaster (fruit fly): epsilonCOP
Caenorhabditis elegans (nematode): cope-1
Saccharomyces cerevisiae (budding yeast): SEC28
Arabidopsis thaliana (thale cress): AT1G30630, AT2G34840
Rattus norvegicus (rat): Cope
Danio rerio (zebrafish): cope
Schizosaccharomyces pombe (fission yeast): sec28
Oryza sativa japonica (Japanese rice): cope1, 4337189

References:
Shima DT et al. Segregation of COPI-rich and anterograde-cargo-rich domains in endoplasmic-reticulum-to-Golgi transport complexes. Curr Biol 9:821-4 (1999) doi:10.1016/S0960-9822(99)80365-0
Gabriely G et al. Involvement of specific COPI subunits in protein sorting from the late endosome to the vacuole in yeast. Mol Cell Biol 27:526-40 (2007) doi:10.1128/MCB.00577-06
